Integrated morpho‐biochemical and transcriptome analyses reveal multidimensional response of upland cotton (Gossypium hirsutum L.) to low temperature stress during seedling establishment
Integrated morpho‐biochemical and transcriptome analyses reveal multidimensional response of upland cotton (Gossypium hirsutum L.) to low temperature stress during seedling establishment. Lakhvir Kaur Dhaliwal, et al. Plant Environ Interact. 2021 Dec;2(6):290-302. PMC10168043, F4

Proposed pathway depicting the cold stress responses of upland cotton during seedling establishment based on integrated morphological, biochemical, and transcriptome analyses. The overexpression of nicotinamide adenine dinucleotide phosphate (NADPH) oxidase‐related genes triggers excessive reactive oxygen species (ROS) accumulation, possibly leading to lipid peroxidation and thus malondialdehyde production. Overexpression of FAD genes enhances substrate availability for lipid peroxidation. Differential regulation of genes for proline biosynthesis via the glutamate and ornithine pathway facilitates proline production as a defense mechanism. The downregulation of chlorophyll biosynthetic genes and upregulation of abscisic acid synthesis genes controlling stomatal movement leads to the cold‐induced morphological changes in stressed seedlings. Broken arrow lines lead to products of gene expression

Automatic matches of the figure's words to Homo sapiens gene names (unchecked): CCR1
